# Schitoviridae exonuclease
KEGG ortholog K27564

## Functional classification
- KEGG Orthology (KO) > Not Included in Pathway or Brite > Unclassified: genetic information processing > Viral proteins
